# 5-methoxy-6-methylbenzimidazole methyltransferase
KEGG ortholog K25499
Symbol: bzaE

Reactions catalysed:
  5-Methoxy-6-methylbenzimidazole <=> Dimethylbenzimidazole (R12856)

Pathways:
  Porphyrin metabolism (map00860)
  Metabolic pathways (map01100)

Cross-references:
  COG: COG1032

References:
  Hazra AB et al. Anaerobic biosynthesis of the lower ligand of vitamin B12. Proc Natl Acad Sci U S A 112:10792-7 (2015) doi:10.1073/pnas.1509132112
  Mathur Y et al. CobT and BzaC catalyze the regiospecific activation and methylation of the 5-hydroxybenzimidazole lower ligand in anaerobic cobamide biosynthesis. J Biol Chem 295:10522-10534 (2020) doi:10.1074/jbc.RA120.014197
